TUBB7P (Homo sapiens): relations recorded in Comparative Toxicogenomics Database

TUBB7P is affected by Copper [PMID 24690739]; Resveratrol [PMID 23557933]; aristolochic acid A [PMID 33212167]; copper(II) sulfate [PMID 19549813]; crocidolite asbestos [PMID 29523930]; disulfiram [PMID 24690739]; hydrogen peroxide [PMID 21179406]; thapsigargin [PMID 22378314]; tunicamycin [PMID 22378314]; valproic acid [PMID 29154799]; zoledronic acid [PMID 24714768].